Three Wnt signaling pathways (modified from Huelsken and Behrens, 2002)
Wnt signaling in limb organogenesis. Poongodi Geetha-Loganathan, et al. Organogenesis. 2008 Apr-Jun;4(2):109-115. PMC2634256, F1

Three Wnt signaling pathways (modified from Huelsken and Behrens, 2002). (A) The Wnt/β-catenin pathway. Wnt signal is transduced through the frizzled receptor (Fz) via dishevelled (Dsh), which represses the axin/glycogen synthase kinase-3β (GSK3β) complex, which induces the degradation of β-catenin. Accumulated Cytoplasmic β-catenin is translocated to the nucleus where it binds with Tcf/Lef, thus activating the transcription of its target gene. (B) The planar cell polarity (PCP) pathway activated in response to Wnt signaling signals via the small GTPases Rho and Cdc42 to c-Jun N-terminal kinase (JNK), acting primarily on the cytoskeleton (C) An alternative pathway stimulates the release of intracellular Ca2+, activating protein kinase C (PKC) and Ca2+/calmodulin-dependent kinase II (CamKII).
